Pathway figure: ncRNAs involved in the IR-induced Wnt/Beta-catenin pathway
Paper: Non-Coding RNAs in Cancer Radiosensitivity: MicroRNAs and lncRNAs as Regulators of Radiation-Induced Signaling Pathways. Marta Podralska, et al. Cancers (Basel). 2020 Jun;12(6):1662. PMC7352793, Figure 6
Possible Homo sapiens genes, matched automatically to the figure's text: HOTAIR, CTNNB1, TCEAL7

Caption: ncRNAs involved in the IR-induced Wnt/β-catenin pathway. ncRNAs promoting (green) or inhibiting (red) the Wnt/β-catenin pathway-induced radioresistance.
